Pathway figure: Targeting the tumor microenvironment in chronic lymphocytic leukemia
Paper: Targeting the tumor microenvironment in chronic lymphocytic leukemia. Rebecka Svanberg, et al. Haematologica. 2021 Sep 1;106(9):2312-2324. PMC8409023, F1
Possible Homo sapiens genes, matched automatically to the figure's text: BCR, BTK, ITK, SYK, TAM, CD19

Caption: Overview of targets within the chronic lymphocytic leukemia cell, and mechanisms of tumor microenvironment modulation by targeted agents. (A) The chronic lymphocytic leukemia (CLL) cell including targets within the B-cell receptor pathway and anti-apoptotic pathway. Downstream of the B-cell receptor, BTK is inhibited by ibrutinib, acalabrutinib, and zanubrutinib, and PI3Kδ is inhibited by idelalisib, duvelisib, and umbralisib. The anti-apoptotic protein BCL-2 is inhibited by venetoclax. (B) Direct versus indirect effects of targeted agents, and activation of tumor microenvironment (TME) anti-CLL activity by novel treatment modalities. Inhibition (both on- and off-target) of targets within the specific TME cells are here referred to as direct effects, exemplified by off-target inhibition of ITK in T cells by ibrutinib, and (on-target) inhibition of PI3Kδ in T cells by idelalisib. Changes occurring due to elimination of CLL cells and/or disruption of critical CLL-TME interaction pathways are here referred to as indirect effects, exemplified by CLL tumor-debulking by ibrutinib, idelalisib, or venetoclax, and disruption of protective signaling between nurse-like cells/tumor-associated macrophages and CLL cells by ibrutinib and idelalisib. Chimeric antigen receptor (CAR) T cells, bispecific antibodies, and immune checkpoint blockade immunotherapy rely directly on the engagement and activation of microenvironmental cells for anti- CLL activity. Binding of CAR T cells to CD19 on CLL cells activates cytolytic anti- CLL T-cell activity, bispecific antibodies redirect T cells into CLL cell proximity and engage T-cell anti-tumor activity, and immune checkpoint blockade abrogates checkpoint inhibitory signals unleashing the anti-CLL activity of tumor-infiltrating T cells. CLL: chronic lymphocytic leukemia; BTK: Bruton tyrosine kinase; SYK: spleen tyrosine kinase; PI3Kδ: phosphoinositide-3-kinase δ, BCR: B-cell receptor; TCR: T-cell receptor; ITK: interleukin-2-inducible T-cell kinase BCL-2: B-cell leukemia/lymphoma-2; TME: tumor microenvironment; NLC: nurse-like cells; TAM: tumor-associated macrophages; CAR T: chimeric antigen receptor T cells; CD: cluster of differentiation; PD-1: programmed cell death protein-1; PD-1L: programmed cell death protein-1 ligand.
